Pentose phosphate pathway in Mycobacterium leprae (strain Br4923)

Class: Carbohydrate degradation

Sub-pathway: D-glyceraldehyde 3-phosphate and beta-D-fructose 6-phosphate from D-ribose 5-phosphate and D-xylulose 5-phosphate (non-oxidative stage)
Step 2 of 3: Transaldolase, gene tal (MLBr00582), UniProt B8ZUQ2, EC 2.2.1.2
  D-sedoheptulose 7-phosphate + D-glyceraldehyde 3-phosphate = D-erythrose 4-phosphate + beta-D-fructose 6-phosphate [RHEA:17053]
  Location: Cytoplasm
  Function: Transaldolase involved in the non-oxidative phase in the pentose phosphate pathway. Catalyzes the reversible conversion of sedoheptulose-7-phosphate and D-glyceraldehyde 3-phosphate into erythrose-4-phosphate and beta-D-fructose 6-phosphate. Transaldolase is important for the balance of metabolites in the pentose-phosphate pathway.
  Evidence for the pathway: by sequence model
